Organism: Bacillus cereus (strain AH820)

Sub-pathway: L-valine from pyruvate
Step 3 of 4: Dihydroxy-acid dehydratase, gene ilvD (BCAH820_1891), UniProt B7JJG8, EC 4.2.1.9
  (2R)-2,3-dihydroxy-3-methylbutanoate => 3-methyl-2-oxobutanoate + H2O [RHEA:24809]
  (2R,3R)-2,3-dihydroxy-3-methylpentanoate => (S)-3-methyl-2-oxopentanoate + H2O [RHEA:27694]
  Cofactors: [2Fe-2S] cluster, Mg(2+)
  Evidence for the pathway: by sequence model

Pathway: L-valine biosynthesis (amino-acid biosynthesis) in Bacillus cereus (strain AH820).
